Pathway figure: Current insights into the regulation of programmed cell death by TP53 mutation in cancer
Paper: Current insights into the regulation of programmed cell death by TP53 mutation in cancer. Yali Su, et al. Front Oncol. 2022;12:1023427. PMC9608511, F8

Caption: The signal pathway that regulates autophagy and the role of p53 in autophagy. p53 can activate the AMPK-TSC1/TSC2 and PI3K/Akt pathways to inhibit mammalian target of rapamycin (mTOR) and promote autophagy.
